BC031353: innate immunity interactions
Curated in InnateDB. Organism: Mus musculus.

- Tal1 interacts with BC031353 (physical association; BC031353 dna). chromatin immunoprecipitation assay, hematopoietic progenitor cell, hematopoietic cell line, PMID 19346495